Cholesterol metabolism with Bloch and Kandutsch-Russell pathways
Organism: Mus musculus. WikiPathways WP4346.
Classified as: cholesterol biosynthetic pathway; lipid signaling pathway; cholesterol metabolic pathway

This pathway is inspired by the Lipidmaps>Sterol lipids expended pathway display (1) and extended with Scheme 1 from Acimovic et al (2013 pubmed:23558541).
Literature suggests that cholesterol synthesis preferentially starts with the Bloch pathway, however there is a shift to the Kandutsch-Russell part via lathosterol (Bae et al, 1997 pubmed:9291139).

Dashed lines indicate that multiple steps are involved to create the final product. Several regulatory effects concerning the metabolites of cholesterol have been indicated as well.
The content from the Bloch and Kandutsch-Russel pathways have been checked against literature, and differences compared to the original LipidMaps pathway have been coloured turquoise.

Steps of the pathway:
- Acetyl-CoA is converted to Acetoacetyl-CoA (catalysed by (Acat1, Acat2); Rhea 21037; EC:2.3.1.9)
- Acetoacetyl-CoA is converted to HMG-CoA (catalysed by (Hmgcs1, Hmgcs2); Rhea 10189; EC:2.3.3.10)
- HMG-CoA is converted to Mevalonic acid (catalysed by Hmgcr; Rhea 15991; EC:1.1.1.34)
- Mevalonic acid is converted to Mevalonate-5-P (catalysed by Mvk; Rhea 17066; EC:2.7.1.36)
- Mevalonate-5-P is converted to Mevalonate-5-PP (catalysed by Pmvk; Rhea 16342; EC:2.7.4.2)
- Mevalonate-5-PP is converted to Isopentenyl-PP (catalysed by Mvd; Rhea 23733; EC:4.1.1.33)
- Isopentenyl-PP is converted to Dimethylallyl-PP (catalysed by (Idi1, Idi2); Rhea 23285; EC:5.3.3.2)
- Dimethylallyl-PP is converted to Geranyl-PP (catalysed by (Ggps1, Fdps); Rhea 22409; EC:2.5.1.1)
- Geranyl-PP is converted to Farnesyl-PP (catalysed by (Ggps1, Fdps); Rhea 19362; EC:2.5.1.10)
- Farnesyl-PP is converted to PreSqualene-PP (catalysed by Fdft1; Rhea 22673; EC:2.5.1.103)
- PreSqualene-PP is converted to Squalene (catalysed by Fdft1; Rhea 22229; EC:2.5.1.103)
- Squalene is converted to Squalene-2,3-epoxide (catalysed by Sqle; Rhea 25283; EC:1.14.14.17)
- Squalene-2,3-epoxide is converted to Diepoxy-squalene (catalysed by Sqle; EC:1.14.14.17)
- Squalene-2,3-epoxide is converted to Lanosterol (catalysed by Lss; Rhea 14622; EC:5.4.99.7)
- Diepoxy-squalene leads to 24,25-epoxycholesterol (dashed line)
- Lanosterol is converted to 24,25-dihydrolanosterol (catalysed by Dhcr24; Rhea 33920; EC:1.3.1.72; PMID 23558541, 9291139)
- Lanosterol is converted to 32-hydroxylanosterol (catalysed by Cyp51A1; EC:1.14.14.154)
- Lanosterol is converted to 4,4-dimethylcholesta-8,11,24-trienol (catalysed by Cyp51A1; dashed line; Rhea 25287; EC:1.14.14.154; PMID 23558541)
- 24,25-dihydrolanosterol is converted to lanost-8-en- 3beta,30-diol (catalysed by Cyp51A1; EC:1.14.14.154; PMID 23583456)
- 24,25-dihydrolanosterol is converted to 4,4-dimethylcholesta-8,14-dienol (catalysed by Cyp51A1; dashed line; Rhea 45961; EC:1.14.14.154; PMID 23558541)
- lanost-8-en- 3beta,30-diol is converted to 3beta-hydroxylanost- 8-en-32-al (catalysed by Cyp51A1; EC:1.14.14.154; PMID 23583456)
- 3beta-hydroxylanost- 8-en-32-al is converted to 4,4-dimethylcholesta-8,14-dienol (catalysed by Cyp51A1; EC:1.14.14.154; PMID 23583456)
- 4,4-dimethylcholesta-8,14-dienol is converted to 4,4-dimethylcholest-8-enol (catalysed by Tm7fs2 (Tm7sf2), (Tm7sf2, Lbr); Rhea 46813; EC:1.3.1.70; PMID 23558541)
- 4,4-dimethylcholest-8-enol is converted to 4α-hydroxymethyl-4β-methyl-5α- cholesta-8-en-3β-ol (catalysed by Msmo1; Rhea 46817; EC:1.14.18.9; PMID 23583456)
- 4,4-dimethylcholest-8-enol is converted to 4-methyl-4-carboxy zymostenone (catalysed by Msmo1; dashed line; Rhea 62777; EC:1.14.18.9; PMID 23558541)
- 4α-hydroxymethyl-4β-methyl-5α- cholesta-8-en-3β-ol is converted to 4α-formyl-4β-methyl-5α- cholesta-8-en-3β-ol (catalysed by Msmo1; Rhea 46821; EC:1.14.18.9; PMID 23583456)
- 4α-formyl-4β-methyl-5α- cholesta-8-en-3β-ol is converted to 4-methyl-4-carboxy zymostenone (catalysed by Msmo1; Rhea 46825; EC:1.14.18.9; PMID 23583456)
- 4-methyl-4-carboxy zymostenone is converted to 4-alpha-methyl-cholest-8-enone (catalysed by Nsdhl; Rhea 46829; EC:1.1.1.170; PMID 23558541)
- 4-alpha-methyl-cholest-8-enone is converted to 4alpha-methylcholest-8-en-3beta-ol (catalysed by Hsd17b7; Rhea 46833; EC:1.1.1.270; PMID 23558541)
- 4alpha-methylcholest-8-en-3beta-ol is converted to 4α-hydroxymethyl-5α- cholesta-8-en-3β-ol (catalysed by Msmo1; Rhea 46837; EC:1.14.18.9)
- 4alpha-methylcholest-8-en-3beta-ol is converted to 4α-carboxy-5α- cholesta-8-en-3β-ol (catalysed by Msmo1; dashed line; Rhea 62781; EC:1.14.18.9)
- 4α-hydroxymethyl-5α- cholesta-8-en-3β-ol is converted to 4α-formyl-5α- cholesta-8-en-3β-ol (catalysed by Msmo1; Rhea 46841; EC:1.14.18.9; PMID 23583456)
- 4α-formyl-5α- cholesta-8-en-3β-ol is converted to 4α-carboxy-5α- cholesta-8-en-3β-ol (catalysed by Msmo1; Rhea 46845; EC:1.14.18.9; PMID 23583456)
- 4α-carboxy-5α- cholesta-8-en-3β-ol is converted to Zymostenone (catalysed by Nsdhl; Rhea 46849; EC:1.1.1.170; PMID 23583456)
- Zymostenone is converted to Zymostenol (catalysed by Hsd17b7; Rhea 46853; EC:1.1.1.270; PMID 23583456)
- Zymostenol is converted to Lathosterol (catalysed by Ebp; Rhea 15283; EC:5.3.3.5; PMID 23558541)
- Lathosterol is converted to 7-dehdrocholesterol (catalysed by Sc5d; PMID 23558541)
- 7-dehdrocholesterol leads to [Vitamin D metabolism]
- 7-dehdrocholesterol is converted to Cholesterol (catalysed by Dhcr7; Rhea 23986; EC:1.3.1.21; PMID 23558541)
- Cholesterol inhibits Dhcr24 (dashed line)
- Cholesterol is converted to 25-hydroxycholesterol (catalysed by Ch25h; Rhea 46133; EC:1.14.99.38)
- Cholesterol is converted to 7alpha-hydroxycholesterol (catalysed by Cyp7a1; Rhea 21813; EC:1.14.14.23)
- Cholesterol leads to Cholestenone
- Cholesterol is converted to 4beta-hydroxycholesterol (Rhea 46129; EC:1.14.14.1)
- Cholesterol leads to 27-hydroxycholesterol (catalysed by Cyp27a1)
- Cholesterol is converted to 24S-hydroxycholesterol (catalysed by Cyp46a1; Rhea 22717; EC:1.14.14.25)
- Cholesterol + Acyl-CoA is converted to (CE(16:1), Cholesteryl esters (CE), CE(18:1)) (catalysed by (Soat1, Soat2); Rhea 17730; EC:2.3.1.26)
- 25-hydroxycholesterol inhibits Srebf2
- 25-hydroxycholesterol inhibits Srebf1
- 25-hydroxycholesterol stimulates (Nr1h3, Nr1h2)
- Srebf2 stimulates (Acat1, Acat2)
- Srebf2 stimulates (Hmgcs1, Hmgcs2)
- Srebf1 stimulates (Abca1, Abcg1)
- Srebf1 stimulates Mylip (IDOL)
- Srebf1 stimulates (Fasn, Acsl1, Acsl3, Acsl4, Elovl2, Elovl3, Elovl4, Elovl5, Fads1, Fads2, Scd1, Scd2, Acot1, Acot2) + [Fatty acid biosynthesis]
- (Fasn, Acsl1, Acsl3, Acsl4, Elovl2, Elovl3, Elovl4, Elovl5, Fads1, Fads2, Scd1, Scd2, Acot1, Acot2) leads to others (9Z-palmitoleic acid, Oleic acid)
- others (9Z-palmitoleic acid, Oleic acid) leads to (CE(16:1), Cholesteryl esters (CE), CE(18:1))
- 7alpha-hydroxycholesterol is converted to 7-oxocholesterol (Rhea 68742)
- 32-hydroxylanosterol is converted to 32-Oxolanosterol (catalysed by Cyp51A1; EC:1.14.14.154)
- 32-Oxolanosterol is converted to 4,4-dimethylcholesta-8,11,24-trienol (catalysed by Cyp51A1; EC:1.14.14.154)
- 4,4-dimethylcholesta-8,11,24-trienol is converted to 4,4-dimethylcholesta-8,14-dienol (catalysed by Dhcr24; PMID 23558541)
- 4,4-dimethylcholesta-8,11,24-trienol is converted to 14-demethyl-lanosterol (catalysed by Tm7fs2 (Tm7sf2); Rhea 18563; EC:1.3.1.70)
- 14-demethyl-lanosterol is converted to 4,4-dimethylcholest-8-enol (catalysed by Dhcr24; Rhea 46857; PMID 23558541)
- 14-demethyl-lanosterol is converted to 4α-hydroxymethyl-4β-methyl- 5α-cholesta-8,24-dien-3β-ol (catalysed by Msmo1; Rhea 47061; EC:1.14.18.9; PMID 23583456)
- 14-demethyl-lanosterol is converted to 4-methyl-4-carboxy zymosterone (catalysed by Msmo1; dashed line; Rhea 55245; EC:1.14.18.9)
- 4α-hydroxymethyl-4β-methyl- 5α-cholesta-8,24-dien-3β-ol is converted to 4α-formyl-4β-methyl- 5α-cholesta-8,24-dien-3β-ol (catalysed by Msmo1; Rhea 47065; EC:1.14.18.9; PMID 23583456)
- 4α-formyl-4β-methyl- 5α-cholesta-8,24-dien-3β-ol is converted to 4-methyl-4-carboxy zymosterone (catalysed by Msmo1; Rhea 47069; EC:1.14.18.9; PMID 23583456)
- 4-methyl-4-carboxy zymosterone is converted to 4-methyl-4-carboxy zymostenone (catalysed by Dhcr24; PMID 23558541)
- 4-methyl-4-carboxy zymosterone is converted to 3-keto-4alpha-methyl-zymosterol (catalysed by Nsdhl; Rhea 33448; EC:1.1.1.170)
- 3-keto-4alpha-methyl-zymosterol is converted to 4-alpha-methyl-cholest-8-enone (catalysed by Dhcr24; PMID 23558541)
- 3-keto-4alpha-methyl-zymosterol is converted to 4alpha-methyl zymosterol (catalysed by Hsd17b7; Rhea 36380; EC:1.1.1.270)
- 4alpha-methyl zymosterol is converted to 4alpha-methylcholest-8-en-3beta-ol (catalysed by Dhcr24; PMID 23558541)
- 4alpha-methyl zymosterol is converted to 4α-hydroxymethyl- 5α-cholesta-8,24-dien-3β-ol (catalysed by Msmo1; Rhea 46473; EC:1.14.18.9; PMID 23583456)
- 4alpha-methyl zymosterol is converted to 4α-carboxyzymosterol (catalysed by Msmo1; dashed line; Rhea 47056; EC:1.14.18.9; PMID 23558541)
- 4α-hydroxymethyl- 5α-cholesta-8,24-dien-3β-ol is converted to 4α-formyl-5α- cholesta-8,24-dien-3β-ol (catalysed by Msmo1; Rhea 46477; EC:1.14.18.9; PMID 23583456)
- 4α-formyl-5α- cholesta-8,24-dien-3β-ol is converted to 4α-carboxyzymosterol (catalysed by Msmo1; Rhea 46481; EC:1.14.18.9; PMID 23583456)
- 4α-carboxyzymosterol is converted to Zymosterone (catalysed by Nsdhl; Rhea 33456; EC:1.1.1.170; PMID 23583456)
- Zymosterone is converted to Zymosterol (catalysed by Hsd17b7; Rhea 33460; EC:1.1.1.270)
- Zymosterol is converted to Zymostenol (catalysed by Dhcr24; Rhea 36401; PMID 23558541)
- Zymosterol is converted to Cholestadienol (catalysed by Ebp; Rhea 34000; EC:5.3.3.5)
- Cholestadienol is converted to Lathosterol (catalysed by Dhcr24; Rhea 13687; PMID 23558541)
- Cholestadienol is converted to 7-dehydodesmosterol (catalysed by Sc5d; Rhea 34004)
- 7-dehydodesmosterol is converted to 7-dehdrocholesterol (catalysed by Dhcr24; Rhea 36397; PMID 23558541)
- 7-dehydodesmosterol is converted to Desmosterol (catalysed by Dhcr7; Rhea 46741; EC:1.3.1.21)
- Desmosterol inhibits Srebf2
- Desmosterol inhibits Srebf1
- Desmosterol stimulates Nr1h3 (Desmosterol significantly increases protein levels of Nr1h3 (see ref. for more details); PMID 22156476)
- Desmosterol stimulates (Nr1h3, Nr1h2)
- Desmosterol is converted to Cholesterol (catalysed by Dhcr24; Rhea 36393; EC:1.3.1.72; PMID 23558541)
- Nr1h3 stimulates Srebf1 (From the LipidMaps drawing, it is unclear if only Nr1h3 influences Srebf1, or the group Nr1h2/3 does this.)
- Acetyl-CoA is converted to HMG-CoA (Rhea 10189; EC:2.3.3.10)
- IPP is converted to Farnesyl-PP (Rhea 19362; EC:2.5.1.10)
- IPP is converted to Geranyl-PP (Rhea 22409; EC:2.5.1.1)

Gene products (52): Srebf1, Acat1, Abca1, Ch25h, Hmgcr, Cyp7a1, Nr1h3, Soat1, Fasn, Dhcr7, Dhcr24, Sc5d, Ebp, Tm7sf2, Cyp46a1, Cyp27a1, Soat2, Acat2, Hmgcs1, Hmgcs2, Mvk, Pmvk, Mvd, Sqle, Idi1, Idi2, Fdft1, Ggps1, Fdps, Lss, Nr1h2, Abcg1, Mylip, Srebf2, Acsl1, Acsl3, Acsl4, Elovl2, Elovl3, Elovl4, Elovl5, Fads1, Fads2, Scd1, Scd2, Acot1, Acot2, Cyp51, Msmo1, Lbr, Hsd17b7, Nsdhl

Small molecules: 9Z-palmitoleic acid (LIPID MAPS LMFA01030056), 7alpha-hydroxycholesterol (LIPID MAPS LMST01010013), 3beta-hydroxylanost- 8-en-32-al (LIPID MAPS LMST01010223), Zymosterone (LIPID MAPS LMST01010168), Acetyl-CoA (LIPID MAPS LMFA07050281), 4α-formyl-4β-methyl- 5α-cholesta-8,24-dien-3β-ol (LIPID MAPS LMST01010229), Zymostenone (LIPID MAPS LMST01010239), 32-Oxolanosterol (LIPID MAPS LMST01010222), 4α-formyl-5α- cholesta-8-en-3β-ol (LIPID MAPS LMST01010231), lanost-8-en- 3beta,30-diol (LIPID MAPS LMST01010224), 4α-formyl-5α- cholesta-8,24-dien-3β-ol (LIPID MAPS LMST01010226), 4α-hydroxymethyl-4β-methyl-5α- cholesta-8-en-3β-ol (LIPID MAPS LMST01010233), 4α-carboxy-5α- cholesta-8-en-3β-ol (LIPID MAPS LMST01010228), CE(16:1) (Wikidata Q412366), 4α-hydroxymethyl-4β-methyl- 5α-cholesta-8,24-dien-3β-ol (LIPID MAPS LMST01010232), 3-keto-4alpha-methyl-zymosterol (LIPID MAPS LMST01010237), 4α-hydroxymethyl-5α- cholesta-8-en-3β-ol (LIPID MAPS LMST01010235), 4α-hydroxymethyl- 5α-cholesta-8,24-dien-3β-ol (LIPID MAPS LMST01010234), IPP (LIPID MAPS LMPR01010008), 4α-carboxyzymosterol (LIPID MAPS LMST01010522), 4α-formyl-4β-methyl-5α- cholesta-8-en-3β-ol (LIPID MAPS LMST01010230), Acetoacetyl-CoA (LIPID MAPS LMFA07050030), HMG-CoA (LIPID MAPS LMFA07050116), Mevalonic acid (LIPID MAPS LMFA01050352), Mevalonate-5-P (LIPID MAPS LMFA01050415), Mevalonate-5-PP (LIPID MAPS LMFA01050416), Isopentenyl-PP (LIPID MAPS LMPR01010008), Dimethylallyl-PP (LIPID MAPS LMPR01010001), Geranyl-PP (LIPID MAPS LMPR0102010001), Farnesyl-PP (LIPID MAPS LMPR0103010002), Squalene (LIPID MAPS LMPR0106010002), Squalene-2,3-epoxide (LIPID MAPS LMPR0106010010), Diepoxy-squalene (LIPID MAPS LMPR0106010038), Lanosterol (LIPID MAPS LMST01010017), 24,25-epoxycholesterol (LIPID MAPS LMST01010012), 24,25-dihydrolanosterol (LIPID MAPS LMST01010087), 32-hydroxylanosterol (LIPID MAPS LMST01010124), 4,4-dimethylcholesta-8,11,24-trienol (LIPID MAPS LMST01010149), 4,4-dimethylcholest-8-enol (LIPID MAPS LMST01010225), 14-demethyl-lanosterol (LIPID MAPS LMST01010176), Zymosterol (LIPID MAPS LMST01010066), 4-alpha-methyl-cholest-8-enone (LIPID MAPS LMST01010236), Zymostenol (LIPID MAPS LMST01010096), Lathosterol (LIPID MAPS LMST01010089), 7-dehdrocholesterol (LIPID MAPS LMST01010069), Cholestadienol (LIPID MAPS LMST01010206), 7-dehydodesmosterol (LIPID MAPS LMST01010121), Desmosterol (LIPID MAPS LMST01010016), Cholesterol (LIPID MAPS LMST01010001), 7-oxocholesterol (LIPID MAPS LMST01010049), Cholestenone (LIPID MAPS LMST01010015), 4beta-hydroxycholesterol (LIPID MAPS LMST01010014), 24S-hydroxycholesterol (LIPID MAPS LMST01010019), 25-hydroxycholesterol (LIPID MAPS LMST01010018), 27-hydroxycholesterol (LIPID MAPS LMST01010057), Cholesteryl esters (CE) (LIPID MAPS LMST01020000), Acyl-CoA (LIPID MAPS LMFA07050000), PreSqualene-PP (LIPID MAPS LMPR0106010003), CE(18:1) (Wikidata Q27116670), Oleic acid (LIPID MAPS LMFA01030002), 4alpha-methylcholest-8-en-3beta-ol (LIPID MAPS LMST01010197),
4-methyl-4-carboxy zymostenone (LIPID MAPS LMST01010227), 4,4-dimethylcholesta-8,14-dienol (LIPID MAPS LMST01010277), 4-methyl-4-carboxy zymosterone (LIPID MAPS LMST01010388), 4alpha-methyl zymosterol (LIPID MAPS LMST01010202)

Linked pathways: Bloch Pathway; Vitamin D metabolism; Kandutsch- Russell Pathway; Fatty acid biosynthesis
Diagram labels: LXRalpha/beta; Sterol biosynthesis; Sterol efflux; LDLR degradation
Notes on components:
- 9Z-palmitoleic acid: Assuming this is omega 7-type
- CE(16:1): Assuming this is omega-7 type
- Cholestadienol: aka 24-dehydrolathosterol
- PreSqualene-PP: Annotated while assuming this compound is actually presqualene-diphosphate
- CE(18:1): Assuming this is omega-7 type
- Oleic acid: Aka C18:1 (omega 9)
- 4-methyl-4-carboxy zymostenone: C12CC[C@@]3([H])C(C)(COOH)[C@@H](O)CC[C@]3(C)C=1CC[C@]1(C)[C@@]([H])([C@@](C)([H])CC/CC(\C)/C)CC[C]21H
- 4,4-dimethylcholesta-8,14-dienol: C12CC[C@@]3([H])C(C)(C)[C@@H](O)CC[C@]3(C)C=1CC[C@]1(C)[C@@]([H])([C@@](C)([H])CC/CC(\C)/C)CC=[C@@]21C
- 4-methyl-4-carboxy zymosterone: C12CC[C@@]3([H])C(C)(COOH)[C@@H](O)CC[C@]3(C)C=1CC[C@]1(C)[C@@]([H])([C@@](C)([H])CC/C=C(\C)/C)CC[C]21H
- 4alpha-methyl zymosterol: C12CC[C@@]3([H])C(C)[C@@H](O)CC[C@]3(C)C=1CC[C@]1(C)[C@@]([H])([C@@](C)([H])CC/C=C(\C)/C)CC[C]21H
References:
- Mazein A et al. (2013) A comprehensive machine-readable view of the mammalian cholesterol biosynthesis pathway. Biochem Pharmacol. PMID 23583456
- Bae SH et al. (1997) Cholesterol biosynthesis from lanosterol: development of a novel assay method and characterization of rat liver microsomal lanosterol delta 24-reductase. Biochem J. PMID 9291139
- Ačimovič J et al. (2013) Steroidal triterpenes of cholesterol synthesis. Molecules. PMID 23558541
- Dennis EA et al. (2010) A mouse macrophage lipidome. J Biol Chem. PMID 20923771
- Bogan RL et al. (2012) Liver x receptor modulation of gene expression leading to proluteolytic effects in primate luteal cells. Biol Reprod. PMID 22156476